Operon: yjgN
Organism: Escherichia coli K-12 MG1655
Source: RegulonDB 14.5
Location: 4479730-4480926, forward strand
Promoter sequences: the transcription start is the capital letter

Genes in order:
1. yjgN (b4257): inner membrane protein YjgN

Transcription units:
- yjgN; repressed by Nac. Weak evidence.
